2-aminoethylphosphonate biosynthesis (MetaCyc pathway)

3 reactions in ModelSEED biochemistry, ordered through shared intermediates.

1. 3-Phosphonopyruvate => Phosphoenolpyruvate + H+
  phosphoenolpyruvate 2,3-phosphonomutase, rxn00462; EC 5.4.2.9; dG'0 -4.2 +/- 0.0 kcal/mol (openTECR)
2. H+ + 3-Phosphonopyruvate => CO2 + Phosphonoacetaldehyde
  3-phosphonopyruvate carboxy-lyase, rxn02845; EC 4.1.1.82
3. H+ + Phosphonoacetaldehyde + Aminated-Amine-Donors <=> Ciliatine + Deaminated-Amine-Donors
  phosphonoacetaldehyde transaminase, rxn22969

Classes: Secondary Metabolite Biosynthesis